Biosynthetic genes of tenuazonic acid
Chemical biology research in RIKEN NPDepo aimed at agricultural applications. Hiroyuki OSADA, et al. Proc Jpn Acad Ser B Phys Biol Sci. 2025 Jan 10;101(1). PMC11808203, F10

Regulation of biosynthetic genes of tenuazonic acid. Expression of the tenuazonic acid synthetase gene (TAS1) is regulated by the pathway-specific transcription factor TAS2, and the global regulator LAE1 is upstream of this gene. DMSO activates LAE1, and OSM1 is presumed to be a negative regulator of LAE1
